EC 3.4.23.41: yapsin 1

Other names: aspartic proteinase 3; yeast aspartic protease 3
Class: Hydrolases (EC 3.-.-.-) > Acting on peptide bonds (peptidases) (EC 3.4.-.-) > Aspartic endopeptidases (EC 3.4.23.-)
Reaction catalysed:
- Hydrolyzes various precursor proteins with Arg or Lys in P1, and commonly Arg or Lys also in P2. The P3 amino acid is usually non-polar, but otherwise additional basic amino acids are favorable in both non-prime and prime positions
Comments:
- Weakly inhibited by pepstatin.
- Can partially substitute for kexin in a deficient strain of Saccharomyces cerevisiae.
- The homologous product of the MKC7 gene (S.cerevisiae) has similar catalytic activity and has been termed yapsin 2.
- Belongs to peptidase family A1.

Swiss-Prot proteins (2 in 1 organisms):
- Saccharomyces cerevisiae (strain ATCC 204508 / S288c) (Baker's yeast): MKC7 (P53379), YPS1 (P32329)
